Organisms with evidence: Zea mays
Source: MetaCyc

Reactions in order:
1. DIMBOA-β-D-glucoside + 2-oxoglutarate + oxygen => TRIMBOA-β-D-glucoside + succinate + CO2 (EC 1.14.11.M27)
   enzyme: DIMBOA-β-D-glucoside oxygenase [Zea mays], encoded by Bx13 (B6TBU1)
2. S-adenosyl-L-methionine + TRIMBOA-β-D-glucoside => S-adenosyl-L-homocysteine + DIM2BOA-β-D-glucoside + H+ (EC 2.1.1.M64)
   enzyme: TRIMBOA-glucoside 7-O-methyltransferase [Zea mays], encoded by Bx7 (B1P123)
3. S-adenosyl-L-methionine + DIM2BOA-β-D-glucoside => S-adenosyl-L-homocysteine + HDM2BOA-glucoside + H+ (EC 2.1.1.M65)
   enzyme: DIM2BOA-glucoside O-methyltransferase [Zea mays], encoded by Bx14 (B6SUA1)

Genes (3): Bx13, Bx7, Bx14

This is the pathway 8-O-methylated benzoxazinoid glucoside biosynthesis

Identifier: PWY-8076
Pathway class: Toxin Biosynthesis
Part of: superpathway of benzoxazinoid glucosides biosynthesis
Linked pathways: DIMBOA-β-D-glucoside -> DIMBOA-glucoside biosynthesis
Expected taxonomic range: Poaceae
